ICI 164384
Rattus norvegicus, Comparative Toxicogenomics Database, MeSH C051781

ICI 164384 binds to protein:
- Esr2 (PMID 19913605)
